FGF2
Organism: Homo sapiens
Identifier: P09038
Protein name: Fibroblast growth factor 2

Regulation collected from pathway and interaction resources:
- FGFR1 (Fibroblast growth factor receptor 1) activates FGF2 [BioGRID, CellCall, DIP, HINT, HPRD, IntAct, Lit-BM-17, PhosphoPoint, SPIKE, Wang; PMID 10950949, 11786412, 14505356, 15096041, 16829530, 8868466, 9174056, 10574979, 17086194, 1722683, 7730326, 10490103, 10748122, 11030354, 14613973, 1697263, 1709094, 19627396, 19696444, 23597563, 26267536, 7520751, 8609172, 8692946, 23597562, 17145710]
- FGFR2 (Fibroblast growth factor receptor 2) acts on FGF2 [CellCall, CellPhoneDB, HINT, HPMR, IntAct, Lit-BM-17, PhosphoPoint, SPIKE, Wang; PMID 10830168, 11390973, 1697263, 33961781, 8663044, 10950949, 11121055, 17981115, 26267536, 17145710]
- FGFR3 (Fibroblast growth factor receptor 3) acts on FGF2 [CellCall, CellPhoneDB, DIP, HPMR, HPRD, PhosphoPoint, Wang; PMID 9045692, 8663044, 10574949]
- FGFR4 (Fibroblast growth factor receptor 4) acts on FGF2 [CellCall, CellPhoneDB, DIP, HPRD, PhosphoPoint, Wang; PMID 7680645, 8530375]
- SDC2 (Syndecan-2) activates FGF2 [Cui2007, HPRD, Lit-BM-17, Wang; PMID 16982797, 20382221]
- TEC (Tyrosine-protein kinase Tec) acts on FGF2 [PhosphoSite, dbPTM, iPTMnet; PMID 27382052, 20230531]
- CASP1 (Caspase-1) activates FGF2 [HPRD, SPIKE; PMID 18329368]
- CSNK2A1 (Casein kinase II subunit alpha) acts on FGF2 [HPRD, PhosphoPoint; PMID 12145206]
- CSNK2A2 (Casein kinase II subunit alpha') acts on FGF2 [HPRD, PhosphoPoint; PMID 7735329]
- CXCL13 (C-X-C motif chemokine 13) inhibits FGF2 [HPRD, Wang; PMID 11708770]
- PF4 (Platelet factor 4) inhibits FGF2 [HPRD, Wang; PMID 9558385]
- PRKCA (Protein kinase C alpha type) acts on FGF2 [PhosphoSite, phosphoELM; PMID 2541433]
- RPS6KA3 (Ribosomal protein S6 kinase alpha-3) acts on FGF2 [HPRD, PhosphoPoint; PMID 15879597]
- VTN (Vitronectin) activates FGF2 [HPRD, Wang; PMID 11796824]
- Signalling regulators without a cited paper, each activates FGF2: CXCL12, HOXB7, HPSE, IL6, PDGFRA, PLAU, PTTG1, SERPINF1, STC1, TGFB3, TH, TNC, TNF [Wang]; GPC1 [KEGG]
- Signalling regulators without a cited paper, each inhibits FGF2: F11R, FDPS, GDF2, GRB14, IL1B, LIF, MAPK1, MAPK3, MME, NTF3, PLPP3, PNPLA2, PRL, SERPINA4, SRC, TGFB2, THBS1 [Wang]
- Signalling regulators without a cited paper, each acts on FGF2: PRKACA [PhosphoSite, iPTMnet, phosphoELM]; PRKX, PRKY [PhosphoSite, phosphoELM]
- JUN (Transcription factor Jun) induces transcription of FGF2 [ExTRI, NTNU.Curated; PMID 10559225, 10913304, 11281649, 11551904, 23331079, 23485603, 9456251]
- EGR1 (Early growth response protein 1) induces transcription of FGF2 [ExTRI, RegNetwork, TRED, TRRUST, DoRothEA confidence A; PMID 15247255, 16818645, 20053757, 8702507, 9178905]
- FOSB+JUN complex induces transcription of FGF2 [ExTRI, GEREDB, NTNU.Curated; PMID 11281649, 16148030, 23331079, 23485603, 9456251]
- FOSB+JUNB complex induces transcription of FGF2 [ExTRI, GEREDB, NTNU.Curated; PMID 11281649, 16148030, 23331079, 23485603, 9456251]
- FOSB+JUND complex induces transcription of FGF2 [ExTRI, GEREDB, NTNU.Curated; PMID 11281649, 16148030, 23331079, 23485603, 9456251]
- FOSL1+JUN complex induces transcription of FGF2 [ExTRI, GEREDB, NTNU.Curated; PMID 11281649, 16148030, 23331079, 23485603, 9456251]
- FOSL1+JUNB complex induces transcription of FGF2 [ExTRI, GEREDB, NTNU.Curated; PMID 11281649, 16148030, 23331079, 23485603, 9456251]
- FOSL1+JUND complex induces transcription of FGF2 [ExTRI, GEREDB, NTNU.Curated; PMID 11281649, 16148030, 23331079, 23485603, 9456251]
- FOSL2+JUN complex induces transcription of FGF2 [ExTRI, GEREDB, NTNU.Curated; PMID 11281649, 16148030, 23331079, 23485603, 9456251]
- FOSL2+JUNB complex induces transcription of FGF2 [ExTRI, GEREDB, NTNU.Curated; PMID 11281649, 16148030, 23331079, 23485603, 9456251]
- FOSL2+JUND complex induces transcription of FGF2 [ExTRI, GEREDB, NTNU.Curated; PMID 11281649, 16148030, 23331079, 23485603, 9456251]
- FOS+JUN complex induces transcription of FGF2 [ExTRI, GEREDB, NTNU.Curated; PMID 11281649, 16148030, 23331079, 23485603, 9456251]
- FOS+JUNB complex induces transcription of FGF2 [ExTRI, GEREDB, NTNU.Curated; PMID 11281649, 16148030, 23331079, 23485603, 9456251]
- FOS+JUND complex induces transcription of FGF2 [ExTRI, GEREDB, NTNU.Curated; PMID 11281649, 16148030, 23331079, 23485603, 9456251]
- JUN complex induces transcription of FGF2 [ExTRI, GEREDB, NTNU.Curated; PMID 11281649, 16148030, 23331079, 23485603, 9456251]
- JUNB complex induces transcription of FGF2 [ExTRI, GEREDB, NTNU.Curated; PMID 11281649, 16148030, 23331079, 23485603, 9456251]
- JUNB+JUND complex induces transcription of FGF2 [ExTRI, GEREDB, NTNU.Curated; PMID 11281649, 16148030, 23331079, 23485603, 9456251]
- JUND complex induces transcription of FGF2 [ExTRI, GEREDB, NTNU.Curated; PMID 11281649, 16148030, 23331079, 23485603, 9456251]
- JUN+JUNB complex induces transcription of FGF2 [ExTRI, GEREDB, NTNU.Curated; PMID 11281649, 16148030, 23331079, 23485603, 9456251]
- JUN+JUND complex induces transcription of FGF2 [ExTRI, GEREDB, NTNU.Curated; PMID 11281649, 16148030, 23331079, 23485603, 9456251]
- HIF1A (Hypoxia-inducible factor 1-alpha) induces transcription of FGF2 [ExTRI, GEREDB, KEGG, TFe, TRRUST, DoRothEA confidence A; PMID 16399861, 17536272, 17942638, 19492421]
- HOXB7 (Homeobox protein Hox-B7) induces transcription of FGF2 [DoRothEA-A, ExTRI, GEREDB, RegNetwork, SIGNOR, TRED, TRRUST, DoRothEA confidence A; PMID 16862184, 21183939, 8756643, 9681827]
- STAT3 (Signal transducer and activator of transcription 3) induces transcription of FGF2 [ExTRI, GEREDB, NTNU.Curated, TRRUST, DoRothEA confidence D; PMID 16527988, 16540670, 21418908, 23086340]
- STAT1 (Signal transducer and activator of transcription 1-alpha/beta) activates (majority of sources) or inhibits FGF2 [ExTRI, PAZAR, TRRUST, DoRothEA confidence A; PMID 16494848, 19556344, 23086340]
- SMAD3 (SMAD family member 3) induces transcription of FGF2 [ExTRI, GEREDB, NTNU.Curated; PMID 17637743, 25374926]
- SP1 (Transcription factor Sp1) induces transcription of FGF2 [ExTRI, NTNU.Curated; PMID 15158147, 19302822]
- TP53 (Cellular tumor antigen p53) represses transcription of FGF2 [GEREDB, PAZAR, SIGNOR, TRRUST, DoRothEA confidence A; PMID 10029407, 8090761]
- CREB1 (Cyclic AMP-responsive element-binding protein 1) induces transcription of FGF2 [ExTRI, NTNU.Curated; PMID 23485603]
- CREB3L1 (Cyclic AMP-responsive element-binding protein 3-like protein 1) represses transcription of FGF2 [GOA; PMID 27121396]
- E2F3 (Transcription factor E2F3) induces transcription of FGF2 [TFactS; PMID 19564414]
- ERG (Transcriptional regulator ERG) represses transcription of FGF2 [ARACNe-GTEx, TRRUST, DoRothEA confidence A; PMID 12137767]
- FOS (Protein c-Fos) induces transcription of FGF2 [ExTRI, KEGG, PAZAR, DoRothEA confidence A; PMID 11557580]
- FOSL2 (Fos-related antigen 2) induces transcription of FGF2 [NTNU.Curated; PMID 23485603]
- HDAC5 (Histone deacetylase 5) represses transcription of FGF2 [TRRUST; PMID 19351956]
- HOXA10 (Homeobox protein Hox-A10) induces transcription of FGF2 [ExTRI, NTNU.Curated; PMID 24089521]
- HOXA9 (Homeobox protein Hox-A9) induces transcription of FGF2 [ExTRI, NTNU.Curated; PMID 24089521]
- LMO2 (Rhombotin-2) induces transcription of FGF2 [TRRUST; PMID 20955387]
- MZF1 (Myeloid zinc finger 1) induces transcription of FGF2 [ExTRI, NTNU.Curated; PMID 19196427]
- NR3C1 (Glucocorticoid receptor) induces transcription of FGF2 [ExTRI, GEREDB, NTNU.Curated; PMID 12853419]
- PTTG1 (Securin) regulates transcription of FGF2 [TRRUST; PMID 12213878]
- SMAD2 (SMAD family member 2) induces transcription of FGF2 [ExTRI, NTNU.Curated; PMID 25374926]
- ZBTB16 (Zinc finger and BTB domain-containing protein 16) represses transcription of FGF2 [ExTRI, NTNU.Curated; PMID 16862184]
- hsa-miR-195-5p targets the mRNA of FGF2 [miRTarBase; PMID 26823724, 28500362, 33953601]
- hsa-miR-424-5p targets the mRNA of FGF2 [miRTarBase; PMID 23263626, 28186136]
- hsa-miR-503 targets the mRNA of FGF2 [miRTarBase; PMID 23263626, 23352645]
- hsa-miR-152-3p targets the mRNA of FGF2 [miRTarBase; PMID 25190353]
- hsa-miR-16 targets the mRNA of FGF2 [miRTarBase; PMID 26655091]
- hsa-miR-186 targets the mRNA of FGF2 [miRTarBase; PMID 28213656]
- hsa-miR-196a-3p targets the mRNA of FGF2 [miRTarBase; PMID 28317323]
- hsa-miR-23a-3p targets the mRNA of FGF2 [miRTarBase; PMID 33632989]
- hsa-miR-877* targets the mRNA of FGF2 [miRTarBase; PMID 32977766]
- hsa-miR-96-3p targets the mRNA of FGF2 [miRTarBase; PMID 32116694]
- Small molecules without a cited paper, each acts on FGF2: 104741, 216239, 216326, 5284616, 5291, 5426, 5978 [CancerDrugsDB]
- Phosphorylation at Ser73 by PRKCA [KEA, phosphoELM; PMID 2541433]
- Phosphorylation at Tyr82 by TEC [PhosphoSite]
- Binding partners, no direction known: API5 [HINT, HPRD; PMID 11075807, 32383752]; CSNK2A1+CSNK2B [SPIKE; PMID 12396231]; FGFBP1 [HINT, HPRD, IntAct, Lit-BM-17, SPIKE; PMID 11509569, 16257968, 16713569]; HSPG2 [HINT, HPRD, SPIKE, Wang; PMID 19422911, 24509440, 11847221, 16713569]; PTX3 [HINT, HPRD, InnateDB, IntAct, Lit-BM-17; PMID 16020751, 19627396, 20363749, 22267482, 16769728]; RPL6 [HPRD, Lit-BM-17; PMID 9826564]; RPS19 [HPRD, SPIKE; PMID 11716516]

Intercellular roles and location: extracellular, intracellular, ligand, secreted
SignaLink pathways: Receptor tyrosine kinase